Pathway figure: Internalization and cellular trafficking of FGFRs
Paper: Targeting Cellular Trafficking of Fibroblast Growth Factor Receptors as a Strategy for Selective Cancer Treatment. Natalia Porębska, et al. J Clin Med. 2019 Jan;8(1):7. PMC6352210, F4
Candidate Homo sapiens genes, from OCR of the figure and alias matching: FGFR3, FGFR4, CDH1, FGFR1, FGFR2, PAK1, SRC

Caption: Internalization and cellular trafficking of FGFRs. FGFRs are internalized via diverse endocytic mechanisms. The selection of an internalization pathway depends on the receptor type and is modulated by the partner proteins. After internalization, FGFRs are sorted into endosomes, where they can be directed either to lysosomal degradation (mainly FGFR1-3) or recycled to the plasma membrane (FGFR4). The receptor ubiquitination decides about the intracellular sorting of endocytosed FGFRs.
